paxilline and diprenylpaxilline biosynthesis (MetaCyc pathway; reactions matched in BKMS-react)

1. Paxilline + 2 Dimethylallyl diphosphate <=> 21,22-Diprenylpaxilline + 2 Diphosphate
   enzyme: no enzyme assigned;  (EC 2.5.1)
   note: natural substrates
   ids: MetaCyc RXN-15502
2. paspaline + dioxygen + reduced [NADPH-hemoprotein reductase] = beta-10-hydroxy-12-demethyl-11,12-dehydropaspaline + formate + oxidized [NADPH-hemoprotein reductase] + H2O + H+
   enzyme:  (EC 1.14.14)
   note: This is a composite reaction involving multiple steps |CITS: [17428785][23311903]|.; natural substrates, generic, protein
   ids: MetaCyc RXN-15499
3. beta-10-hydroxy-12-demethyl-11,12-dehydropaspaline + dioxygen + reduced [NADPH-hemoprotein reductase] = 13-desoxypaxilline + oxidized [NADPH-hemoprotein reductase] + H2O
   enzyme:  (EC 1.14.14)
   note: natural substrates, generic, protein
   ids: MetaCyc RXN-15500
4. 13-desoxypaxilline + dioxygen + reduced [NADPH-hemoprotein reductase] = paxilline + oxidized [NADPH-hemoprotein reductase] + H2O
   enzyme:  (EC 1.14.14)
   note: natural substrates, generic, protein
   ids: MetaCyc RXN-15501
Gene names in square brackets are Swiss-Prot proteins with that EC number.